Curated chemical-gene interactions, Comparative Toxicogenomics Database
Organism: Homo sapiens

The compound results in decreased activity of protein:
- ABCB1 (PMID 11231118)

Interactions in context:
- the compound inhibits the reaction [ABCB1 protein results in increased transport of Daunorubicin] (PMID 11231118)
- the compound inhibits the reaction [ABCB1 protein results in increased transport of Digoxin] (PMID 11231118)

Compound: desmethylazelastine (MeSH C054114)
